Interactions of PTH signaling and the Wnt signaling pathway
Mechanisms limiting the long-term anabolic effects of teriparatide (PTH 1-34) on bone. Clarissa Schmal, et al. JBMR Plus. 2026 Jul;10(7). PMC13267908, F1

The interactions of PTH signaling and the Wnt signaling pathway. (1) PTH(1-34) interacts with its G-protein coupled receptor (PTH1R) and activates Gs leading to the activation of protein kinase A (PKA). PKA phosphorylates downstream targets (indicated by dashed lines) causing decreased expression of genes coding for the Wnt-antagonists sclerostin (SOST) and Dickkopf-protein 1 (DKK-1). In the absence of Wnt-antagonists, Wnt associates with frizzled receptors (Frizzled) and low-density lipoprotein receptor-related protein (LRP5/6). As a result, the β-catenin destruction complex (consisting of Axin, adenomatous polyposis coli (APC), and glycogen synthase kinase 3 β (GSK-3 β)) is disabled and β-catenin translocates to the nucleus and activates transcription of osteoanabolic genes. (2) PTH binds to PTH1R and activates PKA. PKA phosphorylates LRP6 and PTH-PTH1R forms a complex with phosphorylated LPR6, which recruits Axin and leads to inhibition of the β-catenin destruction complex and stabilization of β-catenin and its translocation to nucleus. (3) PKA phosphorylates β-catenin, leading to its stabilization and translocation to the nucleus. It should be noted that this figure only highlights the interactions between PTH and Wnt signaling pathways and does not depict the full range of mechanisms involved in bone anabolic effects of PTH. Figure is created using https://BioRender.com

Possible Homo sapiens genes, matched automatically to the figure's text: PTH, LRP6, CTNNB1, LRP5, PTH1R, APC, SOST
